An enzyme

Reaction:
- (7E,9E,11Z,14Z)-(5S,6R)-6-(cystein-S-yl)-5-hydroxyicosa-7,9,11,14-tetraenoate + NADPH + H+ + O2 = 20-hydroxyleukotriene E4 + NADP+ + H2O

Reactions in KEGG:
- Leukotriene E4 + Oxygen + NADPH + H+ <=> 20-Hydroxyleukotriene E4 + NADP+ + H2O (R04256)

Substrates:
- (7E,9E,11Z,14Z)-(5S,6R)-6-(cystein-S-yl)-5-hydroxyicosa-7,9,11,14-tetraenoate; NADPH; H+; O2

Products:
- 20-hydroxyleukotriene E4; NADP+; H2O

Pathways:
- Arachidonic acid metabolism (map00590)

Name of this enzyme: leukotriene-E4 20-monooxygenase
EC 1.14.13.34
Class: Oxidoreductases > Acting on paired donors, with incorporation or reduction of molecular oxygen > With NADH or NADPH as one donor, and incorporation of one atom of oxygen into the other donor
Systematic name: (7E,9E,11Z,14Z)-(5S,6R)-6-(cystein-S-yl)-5-hydroxyicosa-7,9,11,14-tetraenoate,NADPH:oxygen oxidoreductase (20-hydroxylating)
Also called: leukotriene-E4 omega-hydroxylase

Comment:
- Also acts on N-acetyl-leukotriene E4, but more slowly. Not identical with EC 1.14.14.94, leukotriene-B4 20-monooxygenase.

History:
- EC 1.14.13.34 created 1989

References:
- Orning L. Omega-oxidation of cysteine-containing leukotrienes by rat-liver microsomes. Isolation and characterization of omega-hydroxy and omega-carboxy metabolites of leukotriene E4 and N-acetylleukotriene E4. Eur J Biochem 170:77-85 (1987) PMID:2826163
